MNXR174654: Mg2+-ATPase

Reaction: H(+) (MNXM1) [side 1] + 1-(11Z-eicosenoyl)-2-(9Z,12Z-octadecadienoyl)-sn-glycero-3-phospho-L-serine (MNXM32602) [side 2] + ADP (MNXM40333) [side 1] + phosphate (MNXM9) [side 1] = 1-(11Z-eicosenoyl)-2-(9Z,12Z-octadecadienoyl)-sn-glycero-3-phospho-L-serine (MNXM32602) [side 1] + ATP (MNXM3) [side 1] + H2O (WATER) [side 1]
Mass and charge balanced. Transport between compartments.
EC numbers: 3.6.3.1 (Transferred entry: 7.6.2.1)

The same reaction in each source database:
- ModelSEED rxn18327 (Mg2+-ATPase; 3.6.3.1-RXN.ce.metaexp.CPD-8399_CPD-8399; ATP phosphohydrolase (phospholipid-flipping); aminophospholipid-transporting ATPase; flippase; phospholipid-translocating ATPase): H2O [inside] + ATP [inside] + 1-(11Z-eicosenoyl)-2-(9Z,12Z-octadecadienoyl)-sn-glycero-3-phosphoserine [inside] = ADP [inside] + Phosphate [inside] + H+ [inside] + 1-(11Z-eicosenoyl)-2-(9Z,12Z-octadecadienoyl)-sn-glycero-3-phosphoserine [outside]
